Pathway figure: Autophagy in the Function of CD4+ T Cells and the Development of Chronic Inflammatory Diseases
Paper: The Role of Autophagy in the Function of CD4+ T Cells and the Development of Chronic Inflammatory Diseases. Jiung Jeong, et al. Front Pharmacol. 2022;13:860146. PMC8981087, F2
Automatic matches of the figure's words to Homo sapiens gene names (unchecked): CD4, MICE, ROS1, CD44, BAX, BAK1
Automatic matches of the figure's words to Mus musculus gene names (unchecked): Cd4, Ros1, dp, Bc1, Cd44, Bax, Bak1, Cdk6, Cdk4

Caption: The effect of autophagy on T cell function. (A) The difference in metabolic function between normal CD4+ T cells and autophagy-deficient CD4+ T cells. Autophagy deficiency in CD4+ T cells is marked by enlarged endoplasmic reticulum (ER) due to the accumulation of misfolded protein. The increment of reactive oxygen species (ROS) by autophagy deficiency causes damaged mitochondria, resulting in increased apoptosis. (B) The increased apoptotic pathway in autophagy-deficient CD4+ T cells. (C) The difference in CD4+ T cell development between normal CD4+ T cells and autophagy-deficient CD4+ T cells. Autophagy deficiency of hematopoietic stem cells (HSCs) in bone marrow (BM) causes reduced cellularity of BM, resulting in BM failure. Autophagy deficiency in the thymus causes abnormal double-negative (DN)/double-positive (DP) transition, resulting in reduced overall cellularity in the thymus. Autophagy deficiency in peripheral organs such as the spleen and lymph nodes is marked by reduced peripheral cellularity. (D) The abnormal cell cycle and reduced intracellular calcium signaling in autophagy-deficient CD4+ T cells.
